EC 2.5.1.55: 3-deoxy-8-phosphooctulonate synthase (BRENDA) (part 3 of 4)
Reaction: phosphoenolpyruvate + D-arabinose 5-phosphate + H2O = 2-dehydro-3-deoxy-D-octonate 8-phosphate + phosphate

Cochrane, F.C.; Cookson, T.V.; Jameson, G.B.; Parker, E.J. Reversing evolution: re-establishing obligate metal ion dependence in a metal-independent KDO8P synthase (2009), J. Mol. Biol., 390, 646-661.
Organisms: Neisseria meningitidis
kcat: N23C/C246S/D247E mutant control is barely active, 37°C, 50 mM 1,3-bis[tris(hydroxymethyl)-methylamino]propane (BTP) buffer, pH 7.4, 20 microM EDTA; N23C/C246S/D247E/P249A mutant control is barely active, 37°C, 50 mM 1,3-bis[tris(hydroxymethyl)-methylamino]propane (BTP) buffer, pH 7.4, 20 microM EDTA; N23C/C246S/P249A mutant control is barely active, 37°C, 50 mM 1,3-bis[tris(hydroxymethyl)-methylamino]propane (BTP) buffer, pH 7.4, 20 microM EDTA; 0.02 s-1 for phosphoenolpyruvate (N23C/C246S mutant control, 37°C, 50 mM 1,3-bis[tris(hydroxymethyl)-methylamino]propane (BTP) buffer, pH 7.4, 20 microM EDTA); 0.31 s-1 for phosphoenolpyruvate (N23C/C247E/P249A mutant control, 37°C, 50 mM 1,3-bis[tris(hydroxymethyl)-methylamino]propane (BTP) buffer, pH 7.4, 20 microM EDTA); 0.38 s-1 for phosphoenolpyruvate (N23C/C247E mutant control, 37°C, 50 mM 1,3-bis[tris(hydroxymethyl)-methylamino]propane (BTP) buffer, pH 7.4, 20 microM EDTA); 0.38 s-1 for phosphoenolpyruvate (N23C/P249A mutant control, 37°C, 50 mM 1,3-bis[tris(hydroxymethyl)-methylamino]propane (BTP) buffer, pH 7.4, 20 microM EDTA); 0.93 s-1 for phosphoenolpyruvate (N23C mutant control, 37°C, 50 mM 1,3-bis[tris(hydroxymethyl)-methylamino]propane (BTP) buffer, pH 7.4, 20 microM EDTA); 0.94 s-1 for phosphoenolpyruvate (N23C/P249A mutant, 37°C, 50 mM 1,3-bis[tris(hydroxymethyl)-methylamino]propane (BTP) buffer, pH 7.4, 90 microM MnSO4.H2O); 1.42 s-1 for phosphoenolpyruvate (N23C mutant, 37°C, 50 mM 1,3-bis[tris(hydroxymethyl)-methylamino]propane (BTP) buffer, pH 7.4, 90 microM MnSO4.H2O); 2.02 s-1 for phosphoenolpyruvate (N23C/C247E/P249A mutant, 37°C, 50 mM 1,3-bis[tris(hydroxymethyl)-methylamino]propane (BTP) buffer, pH 7.4, 90 microM MnSO4.H2O); 2.71 s-1 for phosphoenolpyruvate (N23C/C246S mutant, 37°C, 50 mM 1,3-bis[tris(hydroxymethyl)-methylamino]propane (BTP) buffer, pH 7.4, 90 microM MnSO4.H2O); 3.27 s-1 for phosphoenolpyruvate (N23C/C247E mutant, 37°C, 50 mM 1,3-bis[tris(hydroxymethyl)-methylamino]propane (BTP) buffer, pH 7.4, 90 microM MnSO4.H2O); 3.6 s-1 for phosphoenolpyruvate (D247E/P249A mutant, 37°C, 50 mM 1,3-bis[tris(hydroxymethyl)-methylamino]propane (BTP) buffer, pH 7.4, 20 microM EDTA); 3.9 s-1 for phosphoenolpyruvate (N23C/C246S/D247E mutant, 37°C, 50 mM 1,3-bis[tris(hydroxymethyl)-methylamino]propane (BTP) buffer, pH 7.4, 90 microM MnSO4.H2O); 4.4 s-1 for phosphoenolpyruvate (D247E mutant, 37°C, 50 mM 1,3-bis[tris(hydroxymethyl)-methylamino]propane (BTP) buffer, pH 7.4, 20 microM EDTA); 4.4 s-1 for phosphoenolpyruvate (N23C/C246S/D247E/P249A mutant, 37°C, 50 mM 1,3-bis[tris(hydroxymethyl)-methylamino]propane (BTP) buffer, pH 7.4, 90 microM MnSO4.H2O); 4.79 s-1 for phosphoenolpyruvate (N23C/C246S/P249A mutant, 37°C, 50 mM 1,3-bis[tris(hydroxymethyl)-methylamino]propane (BTP) buffer, pH 7.4, 90 microM MnSO4.H2O); 5.5 s-1 for phosphoenolpyruvate (C246S mutant, 37°C, 50 mM 1,3-bis[tris(hydroxymethyl)-methylamino]propane (BTP) buffer, pH 7.4, 20 microM EDTA); 8 s-1 for phosphoenolpyruvate (wild type, 37°C, 50 mM 1,3-bis[tris(hydroxymethyl)-methylamino]propane (BTP) buffer, pH 7.4, 20 microM EDTA); 8.6 s-1 for phosphoenolpyruvate (P249A mutant, 37°C, 50 mM 1,3-bis[tris(hydroxymethyl)-methylamino]propane (BTP) buffer, pH 7.4, 20 microM EDTA)
kcat/KM: N23C/C246S/D247E mutant control is barely active, 37°C, 50 mM 1,3-bis[tris(hydroxymethyl)-methylamino]propane (BTP) buffer, pH 7.4, 20 microM EDTA; N23C/C246S/D247E/P249A mutant control is barely active, 37°C, 50 mM 1,3-bis[tris(hydroxymethyl)-methylamino]propane (BTP) buffer, pH 7.4, 20 microM EDTA; N23C/C246S/P249A mutant control is barely active, 37°C, 50 mM 1,3-bis[tris(hydroxymethyl)-methylamino]propane (BTP) buffer, pH 7.4, 20 microM EDTA; 0.02 mM-1 s-1 for D-arabinose 5-phosphate (N23C/C246S mutant control, 37°C, 50 mM 1,3-bis[tris(hydroxymethyl)-methylamino]propane (BTP) buffer, pH 7.4, 20 microM EDTA); 0.4 mM-1 s-1 for phosphoenolpyruvate (N23C/C246S mutant control, 37°C, 50 mM 1,3-bis[tris(hydroxymethyl)-methylamino]propane (BTP) buffer, pH 7.4, 20 microM EDTA); 0.9 mM-1 s-1 for D-arabinose 5-phosphate (N23C/C247E/P249A mutant control, 37°C, 50 mM 1,3-bis[tris(hydroxymethyl)-methylamino]propane (BTP) buffer, pH 7.4, 20 microM EDTA); 1.6 mM-1 s-1 for D-arabinose 5-phosphate (N23C/C247E mutant control, 37°C, 50 mM 1,3-bis[tris(hydroxymethyl)-methylamino]propane (BTP) buffer, pH 7.4, 20 microM EDTA); 3.5 mM-1 s-1 for D-arabinose 5-phosphate (N23C/P249A mutant control, 37°C, 50 mM 1,3-bis[tris(hydroxymethyl)-methylamino]propane (BTP) buffer, pH 7.4, 20 microM EDTA); 7.9 mM-1 s-1 for D-arabinose 5-phosphate (N23C/C246S/D247E mutant, 37°C, 50 mM 1,3-bis[tris(hydroxymethyl)-methylamino]propane (BTP) buffer, pH 7.4, 90 microM MnSO4.H2O); 8.1 mM-1 s-1 for D-arabinose 5-phosphate (N23C/C246S/D247E/P249A mutant, 37°C, 50 mM 1,3-bis[tris(hydroxymethyl)-methylamino]propane (BTP) buffer, pH 7.4, 90 microM MnSO4.H2O); 16 mM-1 s-1 for D-arabinose 5-phosphate (N23C mutant control, 37°C, 50 mM 1,3-bis[tris(hydroxymethyl)-methylamino]propane (BTP) buffer, pH 7.4, 20 microM EDTA); 18 mM-1 s-1 for phosphoenolpyruvate (N23C/C247E/P249A mutant control, 37°C, 50 mM 1,3-bis[tris(hydroxymethyl)-methylamino]propane (BTP) buffer, pH 7.4, 20 microM EDTA); 19 mM-1 s-1 for D-arabinose 5-phosphate (N23C/C247E/P249A mutant, 37°C, 50 mM 1,3-bis[tris(hydroxymethyl)-methylamino]propane (BTP) buffer, pH 7.4, 90 microM MnSO4.H2O); 23 mM-1 s-1 for D-arabinose 5-phosphate (N23C/C247E mutant, 37°C, 50 mM 1,3-bis[tris(hydroxymethyl)-methylamino]propane (BTP) buffer, pH 7.4, 90 microM MnSO4.H2O); 25 mM-1 s-1 for D-arabinose 5-phosphate (N23C/C246S/P249A mutant, 37°C, 50 mM 1,3-bis[tris(hydroxymethyl)-methylamino]propane (BTP) buffer, pH 7.4, 90 microM MnSO4.H2O); 26 mM-1 s-1 for D-arabinose 5-phosphate (C246S mutant, 37°C, 50 mM 1,3-bis[tris(hydroxymethyl)-methylamino]propane (BTP) buffer, pH 7.4, 20 microM EDTA); 28 mM-1 s-1 for D-arabinose 5-phosphate (N23C/C246S mutant, 37°C, 50 mM 1,3-bis[tris(hydroxymethyl)-methylamino]propane (BTP) buffer, pH 7.4, 90 microM MnSO4.H2O); 49 mM-1 s-1 for D-arabinose 5-phosphate (D247E/P249A mutant, 37°C, 50 mM 1,3-bis[tris(hydroxymethyl)-methylamino]propane (BTP) buffer, pH 7.4, 20 microM EDTA); 49 mM-1 s-1 for phosphoenolpyruvate (N23C/C247E mutant control, 37°C, 50 mM 1,3-bis[tris(hydroxymethyl)-methylamino]propane (BTP) buffer, pH 7.4, 20 microM EDTA); 72 mM-1 s-1 for D-arabinose 5-phosphate (N23C/P249A mutant, 37°C, 50 mM 1,3-bis[tris(hydroxymethyl)-methylamino]propane (BTP) buffer, pH 7.4, 90 microM MnSO4.H2O); 73 mM-1 s-1 for D-arabinose 5-phosphate (D247E mutant, 37°C, 50 mM 1,3-bis[tris(hydroxymethyl)-methylamino]propane (BTP) buffer, pH 7.4, 20 microM EDTA); 115 mM-1 s-1 for phosphoenolpyruvate (N23C/P249A mutant control, 37°C, 50 mM 1,3-bis[tris(hydroxymethyl)-methylamino]propane (BTP) buffer, pH 7.4, 20 microM EDTA); 118 mM-1 s-1 for D-arabinose 5-phosphate (N23C mutant, 37°C, 50 mM 1,3-bis[tris(hydroxymethyl)-methylamino]propane (BTP) buffer, pH 7.4, 90 microM MnSO4.H2O); 200 mM-1 s-1 for phosphoenolpyruvate (N23C/C246S/D247E/P249A mutant, 37°C, 50 mM 1,3-bis[tris(hydroxymethyl)-methylamino]propane (BTP) buffer, pH 7.4, 90 microM MnSO4.H2O); 247 mM-1 s-1 for phosphoenolpyruvate (N23C/P249A mutant, 37°C, 50 mM 1,3-bis[tris(hydroxymethyl)-methylamino]propane (BTP) buffer, pH 7.4, 90 microM MnSO4.H2O)
kcat/KM: 257 mM-1 s-1 for phosphoenolpyruvate (N23C/C246S/D247E mutant, 37°C, 50 mM 1,3-bis[tris(hydroxymethyl)-methylamino]propane (BTP) buffer, pH 7.4, 90 microM MnSO4.H2O); 263 mM-1 s-1 for phosphoenolpyruvate (N23C mutant, 37°C, 50 mM 1,3-bis[tris(hydroxymethyl)-methylamino]propane (BTP) buffer, pH 7.4, 90 microM MnSO4.H2O); 332 mM-1 s-1 for phosphoenolpyruvate (N23C mutant control, 37°C, 50 mM 1,3-bis[tris(hydroxymethyl)-methylamino]propane (BTP) buffer, pH 7.4, 20 microM EDTA); 411 mM-1 s-1 for phosphoenolpyruvate (N23C/C246S mutant, 37°C, 50 mM 1,3-bis[tris(hydroxymethyl)-methylamino]propane (BTP) buffer, pH 7.4, 90 microM MnSO4.H2O); 424 mM-1 s-1 for phosphoenolpyruvate (D247E/P249A mutant, 37°C, 50 mM 1,3-bis[tris(hydroxymethyl)-methylamino]propane (BTP) buffer, pH 7.4, 20 microM EDTA); 504 mM-1 s-1 for phosphoenolpyruvate (N23C/C246S/P249A mutant, 37°C, 50 mM 1,3-bis[tris(hydroxymethyl)-methylamino]propane (BTP) buffer, pH 7.4, 90 microM MnSO4.H2O); 591 mM-1 s-1 for phosphoenolpyruvate (C246S mutant, 37°C, 50 mM 1,3-bis[tris(hydroxymethyl)-methylamino]propane (BTP) buffer, pH 7.4, 20 microM EDTA); 717 mM-1 s-1 for D-arabinose 5-phosphate (P249A mutant, 37°C, 50 mM 1,3-bis[tris(hydroxymethyl)-methylamino]propane (BTP) buffer, pH 7.4, 20 microM EDTA); 748 mM-1 s-1 for phosphoenolpyruvate (N23C/C247E/P249A mutant, 37°C, 50 mM 1,3-bis[tris(hydroxymethyl)-methylamino]propane (BTP) buffer, pH 7.4, 90 microM MnSO4.H2O); 898 mM-1 s-1 for phosphoenolpyruvate (D247E mutant, 37°C, 50 mM 1,3-bis[tris(hydroxymethyl)-methylamino]propane (BTP) buffer, pH 7.4, 20 microM EDTA); 1363 mM-1 s-1 for phosphoenolpyruvate (N23C/C247E mutant, 37°C, 50 mM 1,3-bis[tris(hydroxymethyl)-methylamino]propane (BTP) buffer, pH 7.4, 90 microM MnSO4.H2O); 1400 mM-1 s-1 for D-arabinose 5-phosphate (wild type, 37°C, 50 mM 1,3-bis[tris(hydroxymethyl)-methylamino]propane (BTP) buffer, pH 7.4, 20 microM EDTA); 1830 mM-1 s-1 for phosphoenolpyruvate (P249A mutant, 37°C, 50 mM 1,3-bis[tris(hydroxymethyl)-methylamino]propane (BTP) buffer, pH 7.4, 20 microM EDTA); 3200 mM-1 s-1 for phosphoenolpyruvate (wild type, 37°C, 50 mM 1,3-bis[tris(hydroxymethyl)-methylamino]propane (BTP) buffer, pH 7.4, 20 microM EDTA)
Specific activity: 0.01 µmol/min/mg (N23C/C246S/D247E mutant control, 200 microM phosphoenolpyruvate, 37°C, 50 mM 1,3-bis[tris(hydroxymethyl)-methylamino]propane (BTP) buffer, pH 7.4, 20 microM EDTA); 0.01 µmol/min/mg (N23C/C246S/D247E/P249A mutant control, 200 microM phosphoenolpyruvate, 37°C, 50 mM 1,3-bis[tris(hydroxymethyl)-methylamino]propane (BTP) buffer, pH 7.4, 20 microM EDTA); 0.06 µmol/min/mg (N23C/C246S/P249A mutant control, 200 microM phosphoenolpyruvate, 37°C, 50 mM 1,3-bis[tris(hydroxymethyl)-methylamino]propane (BTP) buffer, pH 7.4, 20 microM EDTA); 0.19 µmol/min/mg (N23C/C246S mutant control, 200 microM phosphoenolpyruvate, 37°C, 50 mM 1,3-bis[tris(hydroxymethyl)-methylamino]propane (BTP) buffer, pH 7.4, 20 microM EDTA); 0.3 µmol/min/mg (N23C/C247E mutant control, 200 microM phosphoenolpyruvate, 37°C, 50 mM 1,3-bis[tris(hydroxymethyl)-methylamino]propane (BTP) buffer, pH 7.4, 20 microM EDTA); 0.35 µmol/min/mg (N23C/C247E/P249A mutant control, 200 microM phosphoenolpyruvate, 37°C, 50 mM 1,3-bis[tris(hydroxymethyl)-methylamino]propane (BTP) buffer, pH 7.4, 20 microM EDTA); 0.76 µmol/min/mg (N23C/P249A mutant control, 200 microM phosphoenolpyruvate, 37°C, 50 mM 1,3-bis[tris(hydroxymethyl)-methylamino]propane (BTP) buffer, pH 7.4, 20 microM EDTA); 1.9 µmol/min/mg (N23C mutant control, 200 microM phosphoenolpyruvate, 37°C, 50 mM 1,3-bis[tris(hydroxymethyl)-methylamino]propane (BTP) buffer, pH 7.4, 20 microM EDTA); 2.34 µmol/min/mg (N23C/P249A mutant, 200 microM phosphoenolpyruvate, 37°C, 50 mM 1,3-bis[tris(hydroxymethyl)-methylamino]propane (BTP) buffer, pH 7.4, 90 microM MnSO4.H2O); 2.9 µmol/min/mg (N23C mutant, 200 microM phosphoenolpyruvate, 37°C, 50 mM 1,3-bis[tris(hydroxymethyl)-methylamino]propane (BTP) buffer, pH 7.4, 90 microM MnSO4.H2O); 3.1 µmol/min/mg (N23C/C247E mutant, 200 microM phosphoenolpyruvate, 37°C, 50 mM 1,3-bis[tris(hydroxymethyl)-methylamino]propane (BTP) buffer, pH 7.4, 90 microM MnSO4.H2O); 4.34 µmol/min/mg (N23C/C247E/P249A mutant, 200 microM phosphoenolpyruvate, 37°C, 50 mM 1,3-bis[tris(hydroxymethyl)-methylamino]propane (BTP) buffer, pH 7.4, 90 microM MnSO4.H2O); 5 µmol/min/mg (N23C/C246S mutant, 200 microM phosphoenolpyruvate, 37°C, 50 mM 1,3-bis[tris(hydroxymethyl)-methylamino]propane (BTP) buffer, pH 7.4, 90 microM MnSO4.H2O); 5.64 µmol/min/mg (N23C/C246S/D247E/P249A mutant, 200 microM phosphoenolpyruvate, 37°C, 50 mM 1,3-bis[tris(hydroxymethyl)-methylamino]propane (BTP) buffer, pH 7.4, 90 microM MnSO4.H2O); 6.3 µmol/min/mg (D247E/P249A mutant, 200 microM phosphoenolpyruvate, 37°C, 50 mM 1,3-bis[tris(hydroxymethyl)-methylamino]propane (BTP) buffer, pH 7.4, 20 microM EDTA); 6.39 µmol/min/mg (D247E mutant, 200 microM phosphoenolpyruvate, 37°C, 50 mM 1,3-bis[tris(hydroxymethyl)-methylamino]propane (BTP) buffer, pH 7.4, 20 microM EDTA); 8.4 µmol/min/mg (N23C/C246S/D247E mutant, 200 microM phosphoenolpyruvate, 37°C, 50 mM 1,3-bis[tris(hydroxymethyl)-methylamino]propane (BTP) buffer, pH 7.4, 90 microM MnSO4.H2O); 9.8 µmol/min/mg (N23C/C246S/P249A mutant, 200 microM phosphoenolpyruvate, 37°C, 50 mM 1,3-bis[tris(hydroxymethyl)-methylamino]propane (BTP) buffer, pH 7.4, 90 microM MnSO4.H2O); 10.1 µmol/min/mg (C246S mutant, 200 microM phosphoenolpyruvate, 37°C, 50 mM 1,3-bis[tris(hydroxymethyl)-methylamino]propane (BTP) buffer, pH 7.4, 20 microM EDTA); 11.7 µmol/min/mg (P249A mutant, 200 microM phosphoenolpyruvate, 37°C, 50 mM 1,3-bis[tris(hydroxymethyl)-methylamino]propane (BTP) buffer, pH 7.4, 20 microM EDTA); 12 µmol/min/mg (wild type, 200 microM phosphoenolpyruvate, 37°C, 50 mM 1,3-bis[tris(hydroxymethyl)-methylamino]propane (BTP) buffer, pH 7.4, 20 microM EDTA)
Variants: replacement of asparagine with metal-binding cysteine is not sufficient to produce a metal-dependent mutant, 3 to 4 mutations establish a fully functional obligate metal-dependent KDO8PS, metal-dependent mutants containing the C246S exchange are activated in the presence of Mn2+ and Cd2+ to specific activities comparable to the wild type, other metal-dependent mutations show lower activation levels, high concentrations can have inhibitory effects, Mg2+, Ca2+, Ni2+, Sr2+, and Ba2+ have little or no effect on activity, Co2+ and Fe2+ have varying effects, Zn2+ is inhibitory for all cloned enzymes
Subunits: tetramer (4 * 30000, gel-filtration chromatography)
Molecular weight: 30000 Da (monomer, SDS-PAGE); 130000 Da (native protein, gel-filtration chromatography)
pH optimum: 7.4 (50 mM 1,3-bis[tris(hydroxymethyl)-methylamino]propane (BTP) buffer)
pH range: 3.8-9.15 (50 mM 1,3-bis[tris(hydroxymethyl)-methylamino]propane (BTP) buffer, wild type enzyme is most active between pH 6.8 and pH 8.1)
Temperature optimum: 45 °C (50 mM 1,3-bis[tris(hydroxymethyl)-methylamino]propane (BTP) buffer, pH 7.5)
Temperature range: 20-70 °C (50 mM 1,3-bis[tris(hydroxymethyl)-methylamino]propane (BTP) buffer, pH 7.5, 20°C, 25°C, 30°C, 35°C, 40°C, 45°C, 50°C, 60°C, 70°C)
Crystal structure: vapor-diffusion hanging drop method, pH 4.6 and pH 5.0, no diffraction quality crystals at higher pH in the range of the active enzyme
Cloning: expression in Escherichia coli BL21(DE3)
Names used: metal-independent 3-deoxy-D-manno-octulosonate 8-phosphate synthase; metal-independent KDO8PS

Li, Z.; Sau, A.K. Structural studies on Helicobacter pylori 3-deoxy-D-manno-2-octulosonate-8-phosphate synthase using electrospray ionization mass spectrometry: a tetrameric complex composed of dimeric dimers (2009), Rapid Commun. Mass Spectrom., 23, 1573-1578.
Organisms: Helicobacter pylori
Natural substrates and products: phosphoenolpyruvate + D-arabinose 5-phosphate + H2O -> 2-dehydro-3-deoxy-D-octonate 8-phosphate + phosphate
Metals and ions: Cd2+ (4 Cd2+ are bound in native tetrameric enzyme, 2 in dimer, 1 in monomer, Cd2+ reconstituted enzyme is less stable than that of Zn2+, Co2+ and Cu2+ enzymes); Co2+ (monomer and dimer are each bound with 1 metal ion, tetramer with 2); Cu2+ (4 Cu2+ are bound in native tetrameric enzyme, 2 in dimer, 1 in monomer); divalent metal ions play an important role in the quaternary structure of the protein; Zn2+ (4 Zn2+ are bound in native tetrameric enzyme, 2 in dimer, 1 in monomer)
Subunits: tetramer (4 * 30440 (with 2 Co2+), 4 * 30440 (with 4 Zn2+ or Cu2+), 4 * 30480 (with 4 Cd2+), tetramer formed by 2 dimers each, ESI-MS)
Molecular weight: 30400 Da (monomer with 1 Co2+, ESI-MS, 50 mM ammonium acetate solution, pH 7.5); 30440 Da (monomer with 1 Zn2+ or 1 Cu2+, ESI-MS, 50 mM ammonium acetate solution, pH 7.5); 30480 Da (monomer with 1 Cd2+, ESI-MS, 50 mM ammonium acetate solution, pH 7.5); 60690 Da (dimer with 1 Cd2+, ESI-MS, 50 mM ammonium acetate solution, pH 7.5); 60760 Da (dimer with 1 Co2+, ESI-MS, 50 mM ammonium acetate solution, pH 7.5); 60840 Da (dimer with 2 Zn2+ or 2 Cu2+, ESI-MS, 50 mM ammonium acetate solution, pH 7.5); 121500 Da (tetramer with 2 Co2+, ESI-MS, 50 mM ammonium acetate solution, pH 7.5); 121600 Da (tetramer with 4 Zn2+ or 4 Cu2+, ESI-MS, 50 mM ammonium acetate solution, pH 7.5); 121800 Da (tetramer with 4 Cd2+, ESI-MS, 50 mM ammonium acetate solution, pH 7.5)
Purification: apoenzyme + 200 microM metal ion salt + 50 mM Tris-HCl buffer, pH 7.5 dialyzed against 50 mM ammonium acetate buffer, pH 7.5, 4°C
Application: medicine (enzyme absent in mammals, therefore potential target for the development of new antibiotics)
Names used: 3-deoxy-D-manno-2-octulosonate-8-phosphate synthase; Kdo8P synthase

Allison, T.M.; Hutton, R.D.; Cochrane, F.C.; Yeoman, J.A.; Jameson, G.B.; Parker, E.J. Targeting the role of a key conserved motif for substrate selection and catalysis by 3-deoxy-D-manno-octulosonate 8-phosphate synthase (2011), Biochemistry, 50, 3686-3695.
Organisms: Acidithiobacillus ferrooxidans, Neisseria meningitidis
Substrates and products: phosphoenolpyruvate + 2-deoxy-D-ribose 5-phosphate -> ? + phosphate [Acidithiobacillus ferrooxidans, Neisseria meningitidis]; phosphoenolpyruvate + D-arabinose 5-phosphate -> 2-dehydro-3-deoxy-D-octonate 8-phosphate + phosphate [Acidithiobacillus ferrooxidans, Neisseria meningitidis]
KM: 0.0025 mM for D-arabinose 5-phosphate (wild-type, pH 7.5, temperature not specified in the publication) [Neisseria meningitidis]; 0.0029 mM for phosphoenolpyruvate (mutant N57A, pH 7.5, temperature not specified in the publication) [Acidithiobacillus ferrooxidans]; 0.0079 mM for D-arabinose 5-phosphate (mutant N59A, pH 7.5, temperature not specified in the publication) [Neisseria meningitidis]; 0.012 mM for phosphoenolpyruvate (wild-type, pH 7.5, temperature not specified in the publication) [Acidithiobacillus ferrooxidans]; 0.012 mM for D-arabinose 5-phosphate (wild-type, pH 7.5, temperature not specified in the publication) [Neisseria meningitidis]; 0.022 mM for D-arabinose 5-phosphate (wild-type, pH 7.5, temperature not specified in the publication) [Acidithiobacillus ferrooxidans]; 0.043 mM for D-arabinose 5-phosphate (mutant N59DELTA, pH 7.5, temperature not specified in the publication) [Neisseria meningitidis]; 0.081 mM for D-arabinose 5-phosphate (mutant N57A, pH 7.5, temperature not specified in the publication) [Acidithiobacillus ferrooxidans]; 0.23 mM for 2-deoxy-D-ribose 5-phosphate (wild-type, pH 7.5, temperature not specified in the publication) [Neisseria meningitidis]; 0.432 mM for 2-deoxy-D-ribose 5-phosphate (mutant N59A, pH 7.5, temperature not specified in the publication) [Neisseria meningitidis]; 0.503 mM for D-arabinose 5-phosphate (mutant N59A, pH 7.5, temperature not specified in the publication) [Neisseria meningitidis]; 1.1 mM for D-arabinose 5-phosphate (mutant N59DELTA, pH 7.5, temperature not specified in the publication) [Neisseria meningitidis]; 1.5 mM for 2-deoxy-D-ribose 5-phosphate (mutant N57A, pH 7.5, temperature not specified in the publication) [Acidithiobacillus ferrooxidans]; 5 mM for 2-deoxy-D-ribose 5-phosphate (wild-type, pH 7.5, temperature not specified in the publication) [Acidithiobacillus ferrooxidans]
kcat: 0.007 s-1 for 2-deoxy-D-ribose 5-phosphate (mutant N59A, pH 7.5, temperature not specified in the publication) [Neisseria meningitidis]; 0.13 s-1 for 2-deoxy-D-ribose 5-phosphate (wild-type, pH 7.5, temperature not specified in the publication) [Neisseria meningitidis]; 0.149 s-1 for D-arabinose 5-phosphate (mutant N59A, pH 7.5, temperature not specified in the publication) [Neisseria meningitidis]; 0.178 s-1 for D-arabinose 5-phosphate (mutant N59DELTA, pH 7.5, temperature not specified in the publication) [Neisseria meningitidis]; 0.202 s-1 for 2-deoxy-D-ribose 5-phosphate (mutant N57A, pH 7.5, temperature not specified in the publication) [Acidithiobacillus ferrooxidans]; 0.3 s-1 for D-arabinose 5-phosphate (mutant N57A, pH 7.5, temperature not specified in the publication) [Acidithiobacillus ferrooxidans]; 0.66 s-1 for 2-deoxy-D-ribose 5-phosphate (wild-type, pH 7.5, temperature not specified in the publication) [Acidithiobacillus ferrooxidans]; 4.8 s-1 for D-arabinose 5-phosphate (wild-type, pH 7.5, temperature not specified in the publication) [Acidithiobacillus ferrooxidans]; 8 s-1 for D-arabinose 5-phosphate (wild-type, pH 7.5, temperature not specified in the publication) [Neisseria meningitidis]
kcat/KM: 0.016 mM-1 s-1 for 2-deoxy-D-ribose 5-phosphate (mutant N59A, pH 7.5, temperature not specified in the publication) [Neisseria meningitidis]; 0.016 mM-1 s-1 for D-arabinose 5-phosphate (mutant N59DELTA, pH 7.5, temperature not specified in the publication) [Neisseria meningitidis]; 0.13 mM-1 s-1 for 2-deoxy-D-ribose 5-phosphate (wild-type, pH 7.5, temperature not specified in the publication) [Acidithiobacillus ferrooxidans]; 0.13 mM-1 s-1 for 2-deoxy-D-ribose 5-phosphate (mutant N57A, pH 7.5, temperature not specified in the publication) [Acidithiobacillus ferrooxidans]; 0.29 mM-1 s-1 for D-arabinose 5-phosphate (mutant N59A, pH 7.5, temperature not specified in the publication) [Neisseria meningitidis]; 0.57 mM-1 s-1 for 2-deoxy-D-ribose 5-phosphate (wild-type, pH 7.5, temperature not specified in the publication) [Neisseria meningitidis]; 3.7 mM-1 s-1 for D-arabinose 5-phosphate (mutant N57A, pH 7.5, temperature not specified in the publication) [Acidithiobacillus ferrooxidans]; 220 mM-1 s-1 for D-arabinose 5-phosphate (wild-type, pH 7.5, temperature not specified in the publication) [Acidithiobacillus ferrooxidans]; 660 mM-1 s-1 for D-arabinose 5-phosphate (wild-type, pH 7.5, temperature not specified in the publication) [Neisseria meningitidis]
Variants: A56P/N57DELTA (mutation in the absolutely conserved KANRS motif. Complete loss of activity) [Acidithiobacillus ferrooxidans, Neisseria meningitidis]; K55A (mutation in the absolutely conserved KANRS motif. Complete loss of activity) [Acidithiobacillus ferrooxidans]; K57A (mutation in the absolutely conserved KANRS motif. Complete loss of activity) [Neisseria meningitidis]; N57A (mutation in the absolutely conserved KANRS motif. About 2% of wild-type activity) [Acidithiobacillus ferrooxidans]; N57D (mutation in the absolutely conserved KANRS motif. Complete loss of activity) [Neisseria meningitidis]; N57DELTA (mutation in the absolutely conserved KANRS motif. Complete loss of activity) [Acidithiobacillus ferrooxidans]; N59A (mutation in the absolutely conserved KANRS motif. About 0.2% of wild-type activity) [Neisseria meningitidis]; N59DELTA (mutation in the absolutely conserved KANRS motif. Less than 0.1% of wild-type activity) [Neisseria meningitidis]
Crystal structure: the X-ray structures, determined for the mutants with altered KANRS motif, indicate no gross structural penalty resulting from mutation, but the subtle changes observed in the active sites of these mutant proteins correlate with their altered catalytic function [Neisseria meningitidis]

Allison, T.M.; Yeoman, J.A.; Hutton, R.D.; Cochrane, F.C.; Jameson, G.B.; Parker, E.J. Specificity and mutational analysis of the metal-dependent 3-deoxy-D-manno-octulosonate 8-phosphate synthase from Acidithiobacillus ferrooxidans (2010), Biochim. Biophys. Acta, 1804, 1526-1536.
Organisms: Acidithiobacillus ferrooxidans
Substrates and products: D-glucose 6-phosphate and D-erythrose 4-phosphate are no substrates; phosphoenolpyruvate + 2-deoxy-D-ribose 5-phosphate -> ? + phosphate (2-deoxy-D-ribose 5-phosphate is a poor substrate); phosphoenolpyruvate + D-arabinose 5-phosphate -> 2-dehydro-3-deoxy-D-octonate 8-phosphate + phosphate
Metals and ions: Cd2+ (presence of Cd2+ restores activity to metal-free enzyme, Cd2+ significantly enhances the stability of the enzyme and raises the Tm by 14°C); Co2+ (presence of Co2+ restores activity to metal-free enzyme); Mn2+ (presence of Mn2+ restores activity to metal-free enzyme); divalent metal ion required, with Mn2+, Co2+ and Cd2+ in decreasing order being able to restore activity to metal-free enzyme
KM: 0.0052 mM for phosphoenolpyruvate (mutant P245A, pH 7.2, 37°C); 0.012 mM for phosphoenolpyruvate (wild-type, pH 7.2, 37°C); 0.013 mM for phosphoenolpyruvate (mutant D243E, pH 7.2, 37°C); 0.021 mM for D-arabinose 5-phosphate (wild-type, pH 7.2, 37°C); 0.024 mM for D-arabinose 5-phosphate (mutant P245A, pH 7.2, 37°C); 2.63 mM for D-arabinose 5-phosphate (mutant D243E, pH 7.2, 37°C)
kcat: 4.4 s-1 for D-arabinose 5-phosphate (mutant P245A, pH 7.2, 37°C); 4.8 s-1 for D-arabinose 5-phosphate (wild-type, pH 7.2, 37°C); 4.8 s-1 for D-arabinose 5-phosphate (mutant D243E, pH 7.2, 37°C)
kcat/KM: 1.8 mM-1 s-1 for D-arabinose 5-phosphate (mutant D243E, pH 7.2, 37°C); 180 mM-1 s-1 for D-arabinose 5-phosphate (mutant P245A, pH 7.2, 37°C); 230 mM-1 s-1 for D-arabinose 5-phosphate (wild-type, pH 7.2, 37°C); 370 mM-1 s-1 for phosphoenolpyruvate (mutant D243E, pH 7.2, 37°C); 400 mM-1 s-1 for phosphoenolpyruvate (wild-type, pH 7.2, 37°C); 850 mM-1 s-1 for phosphoenolpyruvate (mutant P245A, pH 7.2, 37°C)
Variants: C21N (complete loss of activity); D243A (mutation of the absolutely conserved 243AspGlyPro245 motif, complete loss of activity); D243Q (mutation of the absolutely conserved 243AspGlyPro245 motif, active enzyme with altered metal-dependency); P245A (mutation of the absolutely conserved 243AspGlyPro245 motif, active enzyme with altered metal-dependency)
Thermal stability: 68 °C (wild-type, melting temperature); 68 °C (mutant C21N, presence of Cd2+, melting temperature); 68 °C (mutant D243E, melting temperature); 69 °C (mutant C21N, melting temperature); 71 °C (mutant P245A, melting temperature); 78 °C (mutant D243E, presence of Cd2+, melting temperature); 79 °C (mutant P245A, presence of Cd2+, melting temperature); 82 °C (wild-type, presence of Cd2+, melting temperature)

Harrison, A.N.; Reichau, S.; Parker, E.J. Synthesis and evaluation of tetrahedral intermediate mimic inhibitors of 3-deoxy-d-manno-octulosonate 8-phosphate synthase (2012), Bioorg. Med. Chem. Lett., 22, 907-911.
Organisms: Acidithiobacillus ferrooxidans, Neisseria meningitidis
Substrates and products: phosphoenolpyruvate + D-arabinose 5-phosphate -> 2-dehydro-3-deoxy-D-octonate 8-phosphate + phosphate [Acidithiobacillus ferrooxidans, Neisseria meningitidis]
Inhibitors (-): 1-carboxyheptane-1,7-diyl bis(phosphate) [Acidithiobacillus ferrooxidans, Neisseria meningitidis]
Ki: 0.0079 mM for 1-carboxyheptane-1,7-diyl bis(phosphate) (pH 7.2, 37°C) [Neisseria meningitidis]; 0.02 mM for 1-carboxyheptane-1,7-diyl bis(phosphate) (pH 7.2, 37°C) [Acidithiobacillus ferrooxidans]

Tao, P.; Schlegel, H.B.; Gatti, D.L. Common basis for the mechanism of metallo and non-metallo KDO8P synthases (2010), J. Inorg. Biochem., 104, 1267-1275.
Organisms: synthetic construct
Reaction and mechanism: phosphoenolpyruvate + D-arabinose 5-phosphate + H2O = 3-deoxy-D-manno-octulosonate 8-phosphate + phosphate (quantum mechanical/molecular mechanical simulations of both the enzymatic and non-enzymatic synthesis of 2-dehydro-3-deoxy-D-octonate 8-phosphate reveal the mechanism underlying the switch between metal and non-metal dependent catalysis. The conversion is possible because the metal is not involved in an activation process, but primarily contributes to orienting properly the reactants to lower the activation energy, an action easily mimicked by amino acid side-chains)

Nelson, S.K.; Kelleher, A.; Robinson, G.; Reiling, S.; Asojo, O.A. Structure of 2-keto-3-deoxy-D-manno-octulosonate-8-phosphate synthase from Pseudomonas aeruginosa (2013), Acta Crystallogr. Sect. F, 69, 1084-1088.
Organisms: Pseudomonas aeruginosa
Protein: gene kdo8ps
Natural substrates and products: phosphoenolpyruvate + D-arabinose 5-phosphate + H2O -> 3-deoxy-D-manno-octulosonate 8-phosphate + phosphate
Function: active site structure, overview; physiological function (the enzyme catalyzes a key step in the synthesis of the lipopolysaccharide of most Gram-negative bacteria, it catalyzes the condensation reaction between phosphoenolpyruvate and arabinose 5-phosphate to produce 3-deoxy-D-manno-octulosonate 8-phosphate. The enzyme is vital for for proper synthesis and assembly of lipoplysaccharides and the survival and virulence of Pseudomonas aeruginosa)
Subunits: two-dimensional structure comparison; oligomer (the enzyme structure is a prototypical alpha/beta TIM barrel structure expected from this family of enzymes and contains a tetramer in the asymmetric unit)
Crystal structure: purified recombinant His6-tagged enzyme, sitting drop vapour diffusion method, mixing of 0.003 ml of 5 mg/ml protein in 0.2 M Tris-HCl, pH 7.4, 0.1 M NaCl, 0.05% 2-mercaptoethanol, and 0.1 mM phosphoenolpyruvate with 0.0015 ml of reservoir solution containing 0.2 M calcium acetate, 0.1 M sodium cacodylate, pH 6.5, 18% w/v PEG 8000, 20°C, 2 days, X-ray diffraction structure determination and analysis at 2.8 A resolution, molecular replacementusing structure PDB ID 1g7v and model building
Cloning: gene kdo8ps, recombinant expression of His6-tagged codon-optimized enzyme in Escherichia coli strain Rosetta2 (pLysS) DE3
Purification: recombinant His6-tagged enzyme from Escherichia coli strain Rosetta2 (pLysS) DE3 by nickel affinity chromatography
Names used: 2-dehydro-3-deoxyphosphooctonate aldolase; 2-keto-3-deoxy-D-manno-octulosonate-8-phosphate synthase; KDO8PS

Allison, T.M.; Cochrane, F.C.; Jameson, G.B.; Parker, E.J. Examining the role of intersubunit contacts in catalysis by 3-deoxy-D-manno-octulosonate 8-phosphate synthase (2013), Biochemistry, 52, 4676-4686.
Organisms: Neisseria meningitidis
Natural substrates and products: phosphoenolpyruvate + D-arabinose 5-phosphate + H2O -> 3-deoxy-D-manno-octulosonate 8-phosphate + phosphate
Metals and ions: Cd2+ (destabilizes the enzyme, overview); metal-independent enzyme. Mn2+ or Co2+ have no effect on enzyme stability
KM: Michaelis-Menten kinetics; 0.0025 mM for phosphoenolpyruvate (pH and temperature not specified in the publication); 0.012 mM for D-arabinose 5-phosphate (pH and temperature not specified in the publication); 0.014 mM for phosphoenolpyruvate (pH and temperature not specified in the publication, mutant F139A); 0.022 mM for phosphoenolpyruvate (pH and temperature not specified in the publication, R117K); 0.058 mM for phosphoenolpyruvate (pH and temperature not specified in the publication, mutant F114A); 0.095 mM for phosphoenolpyruvate (pH and temperature not specified in the publication, mutant F114R); 0.285 mM for D-arabinose 5-phosphate (pH and temperature not specified in the publication, mutant F114R); 0.594 mM for D-arabinose 5-phosphate (pH and temperature not specified in the publication, mutant F139A); 0.816 mM for D-arabinose 5-phosphate (pH and temperature not specified in the publication, R117K); 0.873 mM for D-arabinose 5-phosphate (pH and temperature not specified in the publication, mutant F114A); 2.742 mM for D-arabinose 5-phosphate (pH and temperature not specified in the publication, mutant F114R/R117Q); 3.21 mM for D-arabinose 5-phosphate (pH and temperature not specified in the publication, R117Q); 3.6 mM for D-arabinose 5-phosphate (pH and temperature not specified in the publication, F114R/R117Q/F139G); 3.7 mM for D-arabinose 5-phosphate (pH and temperature not specified in the publication, mutant F114R/R117A)
kcat: 0.01 s-1 for D-arabinose 5-phosphate (pH and temperature not specified in the publication, R117A); 0.108 s-1 for D-arabinose 5-phosphate (pH and temperature not specified in the publication, mutant F114R/R117A); 0.14 s-1 for D-arabinose 5-phosphate (pH and temperature not specified in the publication, F114R/R117Q/F139G); 0.27 s-1 for D-arabinose 5-phosphate (pH and temperature not specified in the publication, mutant F114R/R117Q); 1.06 s-1 for D-arabinose 5-phosphate (pH and temperature not specified in the publication, R117Q); 3 s-1 for D-arabinose 5-phosphate (pH and temperature not specified in the publication, mutant F114R); 4.8 s-1 for D-arabinose 5-phosphate (pH and temperature not specified in the publication, R117K); 6.1 s-1 for D-arabinose 5-phosphate (pH and temperature not specified in the publication, mutant F114A); 8 s-1 for D-arabinose 5-phosphate (pH and temperature not specified in the publication, wild/type enzyme); 8.6 s-1 for D-arabinose 5-phosphate (pH and temperature not specified in the publication, mutant F139A)
kcat/KM: 0.029 mM-1 s-1 for D-arabinose 5-phosphate (pH and temperature not specified in the publication, mutant F114R); 0.039 mM-1 s-1 for D-arabinose 5-phosphate (pH and temperature not specified in the publication, mutant F114R/R117Q); 0.1 mM-1 s-1 for D-arabinose 5-phosphate (pH and temperature not specified in the publication, mutant F114R/R117A); 0.33 mM-1 s-1 for D-arabinose 5-phosphate (pH and temperature not specified in the publication, R117Q); 5.9 mM-1 s-1 for D-arabinose 5-phosphate (pH and temperature not specified in the publication, F114R/R117Q/F139G); 7 mM-1 s-1 for D-arabinose 5-phosphate (pH and temperature not specified in the publication, mutant F139A); 11 mM-1 s-1 for D-arabinose 5-phosphate (pH and temperature not specified in the publication, mutant F114A); 14 mM-1 s-1 for D-arabinose 5-phosphate (pH and temperature not specified in the publication); 660 mM-1 s-1 for D-arabinose 5-phosphate (pH and temperature not specified in the publication)
Function: evolution (KDO8PS is evolutionarily and structurally related to the first enzyme of the shikimate pathway, 3-deoxy-D-arabino-heptulosonate 7-phosphate synthase (DAH7PS, EC 2.5.1.54), which uses erythrose 4-phosphate in place of arabinose 5-phosphate. Both KDO8PS and type Ibeta DAH7PS enzymes adopt similar homotetrameric associations with their active sites close to one of the interfaces); physiological function (the enzyme catalyzes the reaction between phosphoenolpyruvate and arabinose 5-phosphate in the first committed step in the pathway to 3-deoxy-D-manno-octulosonate, a component in the cell wall of Gram-negative bacteria)
Variants: F114A (site-directed mutagenesis, conversion to the corresponding residue in enzyme DAH7PS, EC 2.5.1.54, the mutant shows altered kinetics compared to the wild-type, structure analysis); F114R (site-directed mutagenesis, the mutant shows altered kinetics compared to the wild-type, structure analysis); F114R/R117A (site-directed mutagenesis, the mutant shows altered kinetics compared to the wild-type, structure analysis); F114R/R117Q (site-directed mutagenesis, conversion to the corresponding residue in enzyme DAH7PS, EC 2.5.1.54, the mutant shows altered kinetics compared to the wild-type, structure analysis); F114R/R117Q/F139G (site-directed mutagenesis, conversion to the corresponding residue in enzyme DAH7PS, EC 2.5.1.54, the mutant shows altered kinetics compared to the wild-type, structure analysis); F139G (site-directed mutagenesis, conversion to the corresponding residue in enzyme DAH7PS, EC 2.5.1.54, the mutant shows altered kinetics compared to the wild-type, structure analysis); R117K (site-directed mutagenesis, conversion to the corresponding residue in enzyme DAH7PS, EC 2.5.1.54, the mutant shows altered kinetics compared to the wild-type, structure analysis); R117Q (site-directed mutagenesis, conversion to the corresponding residue in enzyme DAH7PS, EC 2.5.1.54, the mutant shows altered kinetics compared to the wild-type, structure analysis)
Subunits: tetramer (the enzyme adopts a homotetrameric associations with its active site close to one of the interfaces. The conserved PAFLxR motif in KDO8PS on the short beta4alpha4 loop of the (beta/alpha)8 barrel, form part of this interface and provide key contacts with substrates)
Stability: Cd2+ destabilizes the enzyme, overview; substrate phosphoenolpyruvate stabilizes the wild-type and mutant enzymes
Crystal structure: purified recombinant mutant enzymes, hanging-drop vapor diffusion, mixing of 0.002 ml of protein solution containing 20 mg/ml protein in 10 mM BTP, pH 7.5, with 0.002 ml of reservoir solution containing 100 mM sodium acetate, pH 4.6, and 0.6-3.0 M NaCl, equilibration against 0.5 ml reservoir solution, 20°C, 24 h, X-ray diffraction structure determination and analysis at 1.75-2.10 A resolution
Names used: 3-deoxy-D-manno-octulosonate 8-phosphate synthase; KDO8PS; NmeKDO8PS